Reaction: D-galactose + an N-acylsphing-4-enine = a beta-D-galactosyl-(1<->1')-N-acylsphing-4-enine + H2O
Not balanced or not checked.
Compounds:
- D-galactose (MNXM1108176; chebi:4139), C6H12O6, charge 0, SMILES OC[C@H]1OC(O)[C@H](O)[C@@H](O)[C@H]1O
- an N-acylsphing-4-enine (MNXM1364138; chebi:52639), C19H36NO3*, charge 0, SMILES [*]C(=O)N[C@@H](CO)[C@H](O)/C=C/CCCCCCCCCCCCC
- a beta-D-galactosyl-(1<->1')-N-acylsphing-4-enine (MNXM1364157; chebi:18390), C25H46NO8*, charge 0, SMILES [*]C(=O)N[C@@H](CO[C@@H]1O[C@H](CO)[C@H](O)[C@H](O)[C@H]1O)[C@H](O)/C=C/CCCCCCCCCCCCC
- H2O (WATER; mnx:WATER), H2O, charge 0, SMILES [H]O[H]

The same reaction in each source database:
- Rhea: a beta-D-galactosyl-(1<->1')-N-acylsphing-4-enine + H2O = D-galactose + an N-acylsphing-4-enine

Names: galactosylceramidase
EC numbers: 3.2.1.46 (galactosylceramidase)
Source identifiers: Rhea 14297
MetaNetX MNXR165658
